MetaCyc pathway: dimethylsulfoniopropanoate degradation II (cleavage)

3 reactions in ModelSEED biochemistry, ordered through shared intermediates.

1. rxn25822 | Dimethylsulfoniopropioyl-CoA synthase | H2O + DMSP-CoA => CoA + H+ + DMSP | EC 4.4.1.-; dG'0 -8.1 +/- 0.4 kcal/mol (eQuilibrator)
2. rxn44351 | Dimethylsulfoniopropioyl-CoA synthase | H+ + DMSP + ACYL-COA <=> DMSP-CoA + Carboxylates
3. rxn25823 | RXN-9761.c | 2 H2O + DMSP-CoA => CoA + 2 H+ + Methyl sulfide + Hydracrylic acid

Classes: Dimethylsulfoniopropanoate Degradation; Sulfur Compound Metabolism; Inorganic Nutrient Metabolism; Degradation/Utilization/Assimilation